An enzyme

## Reaction
* cholate + NADP+ = 3alpha,7alpha-dihydroxy-12-oxo-5beta-cholan-24-oate + NADPH + H+

## Reactions in KEGG
* Cholic acid + NADP+ <=> 3alpha,7alpha-Dihydroxy-12-oxo-5beta-cholanate + NADPH + H+ (R02793)

## Substrates
* cholate; NADP+

## Products
* 3alpha,7alpha-dihydroxy-12-oxo-5beta-cholan-24-oate; NADPH; H+

## Pathways
* Secondary bile acid biosynthesis (map00121)

The enzyme described above: 12alpha-hydroxysteroid dehydrogenase
EC 1.1.1.176
Class: Oxidoreductases > Acting on the CH-OH group of donors > With NAD+ or NADP+ as acceptor
Systematic name: 12alpha-hydroxysteroid:NADP+ 12-oxidoreductase
Also called: 12alpha-hydroxy steroid dehydrogenase; NAD+-dependent 12alpha-hydroxysteroid dehydrogenase; NADP+-12alpha-hydroxysteroid dehydrogenase

## Comment
* Catalyses the oxidation of the 12alpha-hydroxy group of bile acids, both in their free and conjugated form. Also acts on bile alcohols.

## History
* EC 1.1.1.176 created 1978

## References
* MacDonald IA et al. NAD-dependent 3alpha- and 12alpha-hydroxysteroid dehydrogenase activities from Eubacterium lentum ATCC no. 25559. Biochim Biophys Acta 489:466-76 (1977) PMID:201289
* Mahony DE et al. Bile salt degradation by nonfermentative clostridia. Appl Environ Microbiol 34:419-23 (1977) PMID:921266
